# KSR1
Type: protein
Organism: Homo sapiens
Identifier: Q8IVT5
Protein name: Kinase suppressor of Ras 1

Curated causal relations that act on it:
MAP3K7 (Mitogen-activated protein kinase kinase kinase 7) down-regulates KSR1 by phosphorylation at Ser406 (TRLRRTEsVPSDINN).
  Evidence (PMID 11741534; Homo sapiens): C-tak1 constitutively associates with mammalian ksr1 and phosphorylates serine 392 to confer 14-3-3 binding and cytoplasmic sequestration of ksr1 in unstimulated cells. In response to signal activation, the phosphorylation state of s392 is reduced, allowing the ksr1 complex to colocalize with activated ras and raf-1 at the plasma membrane

MARK2 (Serine/threonine-protein kinase MARK2) down-regulates the activity of KSR1 by phosphorylation at Ser406 (TRLRRTEsVPSDINN).
  Evidence (PMID 22206009; Homo sapiens): In vivo, MARK2 appears to negatively regulate KSR1 in insulin sensitivity. These data suggest that MARK2 phosphorylates KSR1 on Ser392, which has been shown previously to function as a negative regulatory site xref .

MARK3 (MAP/microtubule affinity-regulating kinase 3) down-regulates the activity of KSR1 by phosphorylation at Ser406 (TRLRRTEsVPSDINN).
  Evidence (PMID 22206009; Homo sapiens): C-TAK1 phosphorylates KSR1 at S392, forming a 14-3-3 binding site. In mammalian cells, C-TAK1 has been shown to negatively regulate KSR1 by phosphorylation of Ser392.

NME1 (Nucleoside diphosphate kinase A) down-regulates KSR1 by phosphorylation at Ser406 (TRLRRTEsVPSDINN).
  Evidence (PMID 12105213; Homo sapiens): Autophosphorylated recombinant nm23-h1 phosphorylated ksr in vitro. Using site-directed mutagenesis, we found that nm23-h1 phosphorylated ksr serine 392, a 14-3-3-binding site, consistent with the recent identification of c-tak1 as a kinase for this site.

BRAP (BRCA1-associated protein) destabilizes KSR1 by ubiquitination.
  Evidence (PMID 23105109; Homo sapiens, HEK-293 cell): Here we report on a novel interaction between the E3 ligase BRAP (also referred to as IMP), a negative regulator of the MAPK scaffold protein KSR, and two closely related deubiquitylases, USP15 and USP4. USP15 as well as USP4 oppose the autoubiquitylation of BRAP, whereas BRAP promotes the ubiquitylation of USP15.

NME1 (Nucleoside diphosphate kinase A) acts, with unknown effect, on KSR1 by phosphorylation at Ser406 (TRLRRTEsVPSDINN).
  Evidence (PMID 12105213; in vitro): Mutation of Ser392 to alanine consistently reduced Nm23-H1 phosphorylation, confirming it as a site of Nm23-H1 kinase activity The unique phosphorylation pattern of KSR by Nm23-H1 will be the subject of further investigation to determine its effects on KSR protein binding, subcellular localization, response to various signals, etc.